MNXR201466: reaction in the MetaNetX namespace

Reaction: S-adenosyl-L-homocysteine (MNXM1102167) + H(+) (MNXM1) + (R)-synephrine (MNXM3096) = S-adenosyl-L-methionine (MNXM1363767) + (R)-octopamine (MNXM3679)
Mass and charge balanced.
Compounds:
- S-adenosyl-L-homocysteine (MNXM1102167; chebi:57856), C14H20N6O5S, charge 0, SMILES NC1=NC=NC2=C1N=CN2[C@@H]1O[C@H](CSCC[C@H]([NH3+])C(=O)[O-])[C@@H](O)[C@H]1O
- H(+) (MNXM1; mnx:PROTON), H, charge 1, SMILES [H+]
- (R)-synephrine (MNXM3096; chebi:63694), C9H14NO2, charge 1, SMILES C[NH2+]C[C@H](O)C1=CC=C(O)C=C1
- S-adenosyl-L-methionine (MNXM1363767; chebi:59789), C15H23N6O5S, charge 1, SMILES C[S+](CC[C@H]([NH3+])C(=O)[O-])C[C@H]1O[C@@H](N2C=NC3=C2N=CN=C3N)[C@H](O)[C@@H]1O
- (R)-octopamine (MNXM3679; chebi:141486), C8H12NO2, charge 1, SMILES [NH3+]C[C@H](O)C1=CC=C(O)C=C1

The same reaction in each source database:
- Rhea 70519: (R)-octopamine + S-adenosyl-L-methionine = (R)-synephrine + S-adenosyl-L-homocysteine + H(+)
